N(6)-[(2S,3R)-2-amino-8-carboxyoctan-3-yl]-L-lysyl-[protein] (cpd43042) in ModelSEED biochemistry

Formed in:
- NADPH + H+ + 8-Amino-7-oxononanoate + L-lysyl-[protein] <=> H2O + NADP + N(6)-[(2S,3R)-2-amino-8-carboxyoctan-3-yl]-L-lysyl-[protein] (rxn55511)
- NADH + H+ + 8-Amino-7-oxononanoate + L-lysyl-[protein] <=> H2O + NAD + N(6)-[(2S,3R)-2-amino-8-carboxyoctan-3-yl]-L-lysyl-[protein] (rxn55513)
Consumed in:
- H2O + NADP + CO2 + N(6)-[(2S,3R)-2-amino-8-carboxyoctan-3-yl]-L-lysyl-[protein] <=> NADPH + 3 H+ + (7R,8S)-8-amino-7-(carboxyamino)nonanoate + (S)-2-amino-6-oxohexanoyl-[protein] (rxn55512)
- H2O + NAD + CO2 + N(6)-[(2S,3R)-2-amino-8-carboxyoctan-3-yl]-L-lysyl-[protein] <=> NADH + 3 H+ + (7R,8S)-8-amino-7-(carboxyamino)nonanoate + (S)-2-amino-6-oxohexanoyl-[protein] (rxn55514)